Possible Homo sapiens genes, matched automatically to the figure's text: HGF, MET, EGFR

Caption: Schematic illustration of the emergence of drug resistance to EGFR tyrosine kinase inhibitors highlighting the role of autocrine and paracrine MET/HGF pathway alterations and the preexistence of subclonal MET amplified drug-resistant cell subsets.
Paper: MET/HGF pathway activation as a paradigm of resistance to targeted therapies. Brian Ko, et al. Ann Transl Med. 2017 Jan;5(1):4. PMC5253284, F1
Pathway figure: Schematic illustration of the emergence of drug resistance to EGFR tyrosine kinase inhibitors highlighting the role of autocrine and paracrine MET/HGF pathway alterations and the preexistence of subclonal MET amplified drug-resistant cell subsets
